Linuron
Homo sapiens, Comparative Toxicogenomics Database, MeSH D008044

Linuron results in increased expression of mRNA:
- AR (PMID 21310686)
- CYP1B1 (PMID 16040568)
- TFF1 (PMID 35307500)

Linuron results in decreased activity of protein:
- AR (PMID 21251949)
- SRD5A2 (PMID 17218080)

Linuron results in decreased expression of mRNA:
- KLK3, MSMB (PMID 33932781)

Linuron affects the activity of protein:
- AR (PMID 26867867)

Linuron results in increased secretion of protein:
- KLK3 (PMID 20363314)

Interactions in context:
- Dihydrotestosterone inhibits the reaction [Linuron results in increased activity of AR protein] (PMID 15064155)
- Linuron binds to and results in decreased activity of AR protein (PMID 10910998, 20438827)
- Linuron inhibits the reaction [[6-fluorotestosterone co-treated with Norgestrel] binds to and results in increased activity of AR protein] (PMID 33049310)
- Linuron inhibits the reaction [Dihydrotestosterone binds to and results in increased activity of AR protein] (PMID 10910998, 11861974)
- Linuron inhibits the reaction [Dihydrotestosterone results in increased activity of AR protein] (PMID 10910998, 11861974)
- Linuron inhibits the reaction [Dihydrotestosterone results in increased expression of AR mRNA] (PMID 21310686)
- Linuron inhibits the reaction [Metribolone binds to AR protein] (PMID 10910998)
- Linuron inhibits the reaction [Metribolone results in increased activity of AR protein] (PMID 18324785)
- Linuron inhibits the reaction [Stanozolol binds to and results in increased activity of AR protein] (PMID 29162470)
- Linuron inhibits the reaction [Testosterone results in increased activity of AR protein] (PMID 18486176)
- methoxyacetic acid inhibits the reaction [Linuron inhibits the reaction [Testosterone results in increased activity of AR protein]] (PMID 18486176)
- Linuron promotes the reaction [CGB3 protein results in increased abundance of Progesterone] (PMID 19368227)
- CYP1A2 protein results in decreased susceptibility to Linuron (PMID 29573710)
- [Chlorfenvinphos co-treated with ethion co-treated with Linuron] results in increased expression of CYP3A4 mRNA (PMID 25028461)
- Linuron promotes the reaction [ERN1 protein binds to SIGMAR1 protein] (PMID 30661753)
- Linuron binds to and results in increased activity of ESR1 protein (PMID 33049310)
- Linuron binds to and results in increased activity of ESR2 protein (PMID 33049310)
- 1-(2-(3,4-dichlorophenyl)ethyl)-4-methylpiperazine inhibits the reaction [Linuron promotes the reaction [[IL1B protein co-treated with TNF protein] results in increased expression of NOS2 mRNA]] (PMID 30661753)
- Linuron promotes the reaction [[IL1B protein co-treated with TNF protein] results in increased expression of NOS2 mRNA] (PMID 30661753)
- STF 083010 inhibits the reaction [[Linuron co-treated with IL1B protein co-treated with TNF protein] results in increased splicing of XBP1 mRNA] (PMID 30661753)
- STF 083010 inhibits the reaction [Linuron promotes the reaction [[IL1B protein co-treated with TNF protein] results in increased expression of NOS2 mRNA]] (PMID 30661753)
- [Chlorfenvinphos co-treated with ethion co-treated with Linuron] results in increased activity of NR1I2 protein (PMID 25028461)
- Linuron binds to and results in increased activity of NR1I2 protein (PMID 21115097, 33049310)
- Linuron binds to and results in increased activity of PPARG protein (PMID 33049310)
- Linuron binds to and results in increased activity of THRA protein (PMID 33049310)

Effects on cell and tissue processes:
- Linuron inhibits the reaction [Testosterone results in increased androgen receptor signaling pathway] (PMID 19368227)
- Linuron inhibits the reaction [Estradiol results in increased positive regulation of intracellular estrogen receptor signaling pathway] (PMID 19368227)
- Linuron affects steroid metabolic process, in Adrenal Cortex, Cell Line, Tumor (PMID 38176580)
- [Linuron affects steroid metabolic process] which affects the abundance of Pregnenolone, in Adrenal Cortex, Cell Line, Tumor (PMID 38176580)
- [Linuron affects steroid metabolic process] which results in decreased abundance of 17-alpha-Hydroxyprogesterone, in Adrenal Cortex, Cell Line, Tumor (PMID 38176580)
- [Linuron affects steroid metabolic process] which results in decreased abundance of Androstenedione, in Adrenal Cortex, Cell Line, Tumor (PMID 38176580)
- [Linuron affects steroid metabolic process] which results in decreased abundance of Cortodoxone, in Adrenal Cortex, Cell Line, Tumor (PMID 38176580)
- [[Aroclors co-treated with Glutathione co-treated with Uridine Diphosphate Glucuronic Acid co-treated with Phosphoadenosine Phosphosulfate] results in increased xenobiotic metabolic process] inhibits the reaction [Aroclors results in increased susceptibility to Linuron], in Bone and Bones, Cell Line, Tumor (PMID 29162470)
- [[Aroclors co-treated with Glutathione co-treated with Uridine Diphosphate Glucuronic Acid co-treated with Phosphoadenosine Phosphosulfate] results in increased xenobiotic metabolic process] inhibits the reaction [[Aroclors results in increased susceptibility to Linuron] which results in increased activity of ESR1 protein], in Bone and Bones, Cell Line, Tumor (PMID 29162470)
- [Aroclors results in increased xenobiotic metabolic process] which results in increased susceptibility to Linuron, in Bone and Bones, Cell Line, Tumor (PMID 29162470)
- [[Aroclors results in increased xenobiotic metabolic process] which results in increased susceptibility to Linuron] which results in increased activity of ESR1 protein, in Bone and Bones, Cell Line, Tumor (PMID 29162470)
